Reaction catalysed:
- 9alpha-copalyl diphosphate = (12E)-9alpha-labda-8(17),12,14-triene + diphosphate
Rhea reactions: 9alpha-copalyl diphosphate = (12E)-9alpha-labda-8(17),12,14-triene + diphosphate (RHEA:32151)
Cofactors recorded on its proteins: Mg(2+) (1)

Swiss-Prot proteins (1 in 1 organisms):
- Oryza sativa subsp. japonica (Rice): KSL10 (Q2QQJ5)

This is EC 4.2.3.99, labdatriene synthase.
Class: Lyases (EC 4.-.-.-) > Carbon-oxygen lyases (EC 4.2.-.-) > Acting on phosphates (EC 4.2.3.-)
Comments:
- The enzyme from rice (Oryza sativa), expressed in Escherichia coli, also produces ent-sandaracopimara-8(14),15-diene from ent-copalyl diphosphate, another naturally occurring copalyl isomer in rice (cf. EC 4.2.3.29).
